beta-Tocopherol
Salmo salar, Comparative Toxicogenomics Database, MeSH D024503

Effects on cell and tissue processes:
- [Dichlorodiphenyl Dichloroethylene affects vitamin E metabolic process] which results in increased abundance of beta-Tocopherol, in Hepatocytes, Cells, Cultured (PMID 29148584)
